Organism: Staphylococcus aureus (strain N315)

Sub-pathway: D-glyceraldehyde 3-phosphate and glycerone phosphate from D-tagatose 6-phosphate
Step 1 of 2: Tagatose-6-phosphate kinase, gene lacC (SA1995), UniProt P65699, EC 2.7.1.144
  D-tagatofuranose 6-phosphate + ATP = D-tagatofuranose 1,6-bisphosphate + ADP + H(+) [RHEA:12420]
  Evidence for the pathway: by sequence model
Step 2 of 2: Tagatose 1,6-diphosphate aldolase, gene lacD (SA1994), UniProt P0A010, EC 4.1.2.40
  D-tagatofuranose 1,6-bisphosphate = D-glyceraldehyde 3-phosphate + dihydroxyacetone phosphate [RHEA:22948]

Pathway: D-tagatose 6-phosphate degradation (carbohydrate metabolism) in Staphylococcus aureus (strain N315).
